# mitochondrial import receptor subunit TOM5
KEGG ortholog K17773
Symbol: TOM5

Functional classification:
KEGG Orthology (KO) > Brite Hierarchies > Protein families: genetic information processing > Mitochondrial biogenesis
KEGG Orthology (KO) > Brite Hierarchies > Protein families: signaling and cellular processes > Transporters
Mitochondrial biogenesis > Mitochondrial protein import machinery > Outer membrane > Transporter outer membrane (TOM) complex
Transporters > Other transporters > Primary active transporters

Genes in model organisms:
Homo sapiens (human): 107986372, 107986373, 128966712, 128966726, TOMM5
Mus musculus (house mouse): Tomm5
Saccharomyces cerevisiae (budding yeast): TOM5
Rattus norvegicus (rat): Tomm5
Danio rerio (zebrafish): tomm5

Cross-references:
GO: 0015266
TC: 3.A.8.1

References:
Kato H and Mihara K. Identification of Tom5 and Tom6 in the preprotein translocase complex of human mitochondrial outer membrane. Biochem Biophys Res Commun 369:958-63 (2008) PMID:18331822
Dietmeier K et al. Tom5 functionally links mitochondrial preprotein receptors to the general import pore. Nature 388:195-200 (1997) PMID:9217162
